Phospholipid metabolism in Synechococcus sp. (strain ATCC 27144 / PCC 6301 / SAUG 1402/1) (Anacystis nidulans)

Class: Lipid metabolism

Member: Phosphate acyltransferase, gene plsX (syc0103_c), UniProt Q5N5X4, EC 2.3.1.274
  a fatty acyl-[ACP] + phosphate = an acyl phosphate + holo-[ACP] [RHEA:42292]
  Location: Cytoplasm
  Evidence for the pathway: by sequence model
Member: Glycerol-3-phosphate acyltransferase, gene plsY (syc2036_c), UniProt Q5N0E4, EC 2.3.1.275
  an acyl phosphate + sn-glycerol 3-phosphate = a 1-acyl-sn-glycero-3-phosphate + phosphate [RHEA:34075]
  Location: Cell inner membrane; Multi-pass membrane protein
  Evidence for the pathway: by sequence model
